MetaCyc pathway: trichome monoterpenes biosynthesis

7 reactions in ModelSEED biochemistry, ordered through shared intermediates.

1. rxn01214 | Dimethylallyl-diphosphate:isopentenyl-diphosphate dimethylallylcistransferase | Isopentenyldiphosphate + DMAPP => PPi + Neryl diphosphate | EC 2.5.1.28
2. rxn21604 | RXN-11279.c | Neryl diphosphate => PPi + alpha-Terpinene
3. rxn21605 | RXN-11282.c | Neryl diphosphate => PPi + (+)-2-carene
4. rxn21608 | RXN-11284.c | Neryl diphosphate => PPi + alpha-Pinene
5. rxn21609 | RXN-11286.c | Neryl diphosphate => PPi + (R)-(-)-alpha-Phellandrene
6. rxn21610 | RXN-11288.c | Neryl diphosphate => PPi + Limonene
7. rxn25012 | beta-phellandrene synthase (neryl-diphosphate-cyclizing) | Neryl diphosphate => PPi + Beta-phellandrene | EC 4.2.3.51

Classes: Monoterpenoid Biosynthesis; Terpenoid Biosynthesis; Secondary Metabolite Biosynthesis